Pathway: malonyl-CoA biosynthesis
Organism: Rhizobium leguminosarum bv. trifolii (strain WSM2304)

Class: Lipid metabolism

Sub-pathway: malonyl-CoA from acetyl-CoA
Step 1 of 1: Acetyl-coenzyme A carboxylase carboxyl transferase subunit alpha, gene accA (Rleg2_3599), UniProt B5ZSI8, EC 2.1.3.15
  N(6)-carboxybiotinyl-L-lysyl-[protein] + acetyl-CoA = N(6)-biotinyl-L-lysyl-[protein] + malonyl-CoA [RHEA:54728]
  Location: Cytoplasm
  Function: Component of the acetyl coenzyme A carboxylase (ACC) complex. First, biotin carboxylase catalyzes the carboxylation of biotin on its carrier protein (BCCP) and then the CO(2) group is transferred by the carboxyltransferase to acetyl-CoA to form malonyl-CoA.
  Evidence for the pathway: by sequence model
Step 1 of 1: Acetyl-coenzyme A carboxylase carboxyl transferase subunit beta, gene accD (Rleg2_3956), UniProt B5ZV72, EC 2.1.3.15
  N(6)-carboxybiotinyl-L-lysyl-[protein] + acetyl-CoA = N(6)-biotinyl-L-lysyl-[protein] + malonyl-CoA [RHEA:54728]
  Location: Cytoplasm
  Function: Component of the acetyl coenzyme A carboxylase (ACC) complex. Biotin carboxylase (BC) catalyzes the carboxylation of biotin on its carrier protein (BCCP) and then the CO(2) group is transferred by the transcarboxylase to acetyl-CoA to form malonyl-CoA.
  Evidence for the pathway: by sequence model
